PPP4R3C (Homo sapiens): relations recorded in Comparative Toxicogenomics Database

PPP4R3C is affected by 17beta-estradiol [PMID 31614463]; benzo[a]pyrene [PMID 27901495].